Pathway: CMP-3-deoxy-D-manno-octulosonate biosynthesis
Organism: Coxiella burnetii (strain CbuG_Q212) (Coxiella burnetii (strain Q212))

Class: Nucleotide-sugar biosynthesis

Sub-pathway: CMP-3-deoxy-D-manno-octulosonate from 3-deoxy-D-manno-octulosonate and CTP
Step 1 of 1: 3-deoxy-manno-octulosonate cytidylyltransferase, gene kdsB (CbuG_1534), UniProt B6J1K0, EC 2.7.7.38
  3-deoxy-alpha-D-manno-oct-2-ulosonate + CTP = CMP-3-deoxy-beta-D-manno-octulosonate + diphosphate [RHEA:23448]
  Location: Cytoplasm
  Function: Activates KDO (a required 8-carbon sugar) for incorporation into bacterial lipopolysaccharide in Gram-negative bacteria.
  Evidence for the pathway: by sequence model
